Molecular Mechanism of Polyphenols with Anti-Aging Activity in Aged Human Dermal Fibroblasts
The Molecular Mechanism of Polyphenols with Anti-Aging Activity in Aged Human Dermal Fibroblasts. Joo Hwa Lee, et al. Molecules. 2022 Jul;27(14):4351. PMC9322955, F2

Diagram of TGFβ-mediated Smad2/3 signaling pathway and polyphenols in aged dermal fibroblasts.

Possible Homo sapiens genes, matched automatically to the figure's text: SMAD4, SMAD2, SMAD3, SMAD7
